CALHM3 (Homo sapiens): relations recorded in Comparative Toxicogenomics Database

CALHM3 is affected by Arsenic [PMID 25304211]; N(alpha)-methyl-L-tryptophan [PMID 31054353]; aldehyde [PMID 25014914]; benzo[a]pyrene [PMID 27901495]; bisphenol A [PMID 31601247]; butanal [PMID 26079696]; clothianidin [PMID 31626844]; pentanal [PMID 26079696]; phenobarbital [PMID 35881160]; propanal [PMID 26079696]; valproic acid [PMID 29154799].